Reaction: adenine aminohydrolase
KEGG reaction R01244

Equation:
Adenine + H2O <=> Hypoxanthine + Ammonia

Compounds:
- H2O (C00001, H2O)
- Ammonia (C00014, NH3)
- Adenine (C00147, C5H5N5)
- Hypoxanthine (C00262, C5H4N4O)

Substrate-product pairs:
- Adenine / Hypoxanthine (RC00477)

Pathways:
- Purine metabolism (map00230)
- Metabolic pathways (map01100)
- Nucleotide metabolism (map01232)

Enzymes:
- adenine deaminase (EC 3.5.4.2)

Orthologs:
- adenine deaminase (ade, K01486): E. coli adeD
- adenine deaminase (ade, K21053): budding yeast AAH1

Cross-references:
- RHEA: 23691
